di-2-(ethylhexyl)phosphoric acid
Rattus norvegicus, Comparative Toxicogenomics Database, MeSH C007377

Effects on cell and tissue processes:
- [di-2-(ethylhexyl)phosphoric acid results in decreased follicle-stimulating hormone secretion] which results in decreased secretion of FSHB protein, in Serum (PMID 31884710)
- [di-2-(ethylhexyl)phosphoric acid results in decreased luteinizing hormone secretion] which results in decreased secretion of LHB protein, in Serum (PMID 31884710)
- [di-2-(ethylhexyl)phosphoric acid affects phosphorus metabolic process] which affects the abundance of Phosphorus, in Serum (PMID 31884710)
- [di-2-(ethylhexyl)phosphoric acid results in decreased prolactin secretion] which results in decreased secretion of PRL protein, in Serum (PMID 31884710)
- di-2-(ethylhexyl)phosphoric acid affects xenobiotic metabolic process, in Liver (PMID 31884710)
